Complex: QDPR, dihydrobiopterin recycling complex
Organism: Homo sapiens
Complex Portal accession: CPX-26766
Also called: BH2- recycling complex; Dihydropteridine reductase complex
Assembly: Homodimer

Tetrahydrobiopterin (BH4) bioynthesis complex. In addition to the de novo biosynthetic pathway, BH4 is regenerated through several recycling pathways. During catalytic reactions of aromatic amino acid hydroxylases, BH4 is oxidized via a 4a-carbinolamine (CHEBI:140754) intermediate to quinonoid dihydrobiopterin (qBH2; CHEBI:43029). qBH2 is subsequently reduced back to BH4 by quinonoid dihydropteridine reductase (QDPR; this complex). In the absence or reduction of QDPR activity, qBH2 undergoes non-enzymatic rearrangement to BH2 which can be further converted to BH4 through the salvage pathway. BH4 is an essential cofactor for multiple enzymes, including nitric oxide synthases, aromatic amino acid hydroxylases involved in the biosynthesis of dopamine (CHEBI:18243), serotonin (CHEBI:28790), and epinephrine, and phenylalanine hydroxylase, which converts phenylalanine to tyrosine. Complex contributes to neurotransmission, blood pressure regulation, immune function, and amino acid metabolism. Altered levels of tetrahydrobiopterin (BH4) has been linked to a variety of neuronal, including depression, Alzheimer's and Parkinson's diseases, as well as inflammatory diseases and vitiligo.

Gene Ontology: tetrahydrobiopterin biosynthetic process (GO:0006729); catalytic complex (GO:1902494); 6,7-dihydropteridine reductase activity (GO:0004155)

Components:
1. QDPR (Dihydropteridine reductase, UniProt P09417), 2 copies

Disease: Hyperphenylalaninemia, BH4-deficient, C (HPABH4C, MIM:261630): Rare autosomal recessive disorder characterized by hyperphenylalaninemia and severe neurologic symptoms (malignant hyperphenylalaninemia) including axial hypotonia and truncal hypertonia, abnormal thermogenesis, and microcephaly. These signs are attributable to depletion of the neurotransmitters dopamine and serotonin, whose syntheses are controlled by tryptophan and tyrosine hydroxylases that use BH-4 as cofactor. Patients do not respond to phenylalanine-restricted diet. HPABH4C is lethal if untreated.
EC: 1.5.1.34
Rhea reactions: RHEA:17869, RHEA:17865
Evidence: physical interaction evidence used in manual assertion (ECO:0000353); wwpdb:1HDR
References: PMID 37237903, PMID 8262916, PMID 32744952